EC 2.4.1.1: glycogen phosphorylase (BRENDA) (part 3 of 10)
Reaction: [(1->4)-alpha-D-glucosyl]n + phosphate = [(1->4)-alpha-D-glucosyl]n-1 + alpha-D-glucose 1-phosphate

Kruger, N.J.; Ap Rees, T. Properties of alpha-glucan phosphorylase from pea chloroplasts (1983), Phytochemistry, 22, 1891-1898.
Organisms: Pisum sativum
Protein: pea, cv. Kelvedon Wonder
Substrates and products: (dextrin)n-1 + glucose 1-phosphate <=> (dextrin)n + phosphate; amylopectin + glucose 1-phosphate <=> amylopectin + phosphate; amylose + phosphate -> amylose + glucose 1-phosphate; glycogen + glucose 1-phosphate <=> glycogen + phosphate; starch + glucose 1-phosphate -> starch + phosphate (soluble starch); starch + glucose 1-phosphate -> starch + phosphate (native chloroplast grains); [(1->4)-alpha-D-glucosyl]n + phosphate <=> [(1->4)-alpha-D-glucosyl]n-1 + alpha-D-glucose 1-phosphate (no activity with pullulan)
Inhibitors (-): ADPglucose (4 mM, 60% inhibition of chloroplast phosphorylase); glucose 1-phosphate; not inhibited by fructose 6-phosphate; not inhibited by fructose, sucrose, dihydroxyacetone phosphate, 6-phosphogluconate, 2-phosphoglycollate, 2-phosphoglycerate, pyruvate; phosphate
Ki: 4.36 mM for phosphate (at pH 7.2); 5.09 mM for glucose 1-phosphate (at pH 7.2)
KM: kinetic data; 0.45 mM for phosphate (phosphorolysis at pH 7.2); 0.96 mM for glucose 1-phosphate (synthesis at pH 7.2)
Specific activity: 0.007 µmol/min/mg
Localisation: chloroplast
Source tissue: leaf; shoot
pH optimum: 5.6 (below, synthesis); 7.2 (phosphorolysis, 50% activity at pH 8.0)
Purification: DEAE-cellulose, BioGel P-150, partial purification

Conrads, J.; Van Berkel, J.; Schächtele, C.; Steup, M. Non-chloroplast alpha-1,4-glucan phosphorylase from pea leaves: characterization and in situ localization by indirect immunofluorescence (1986), Biochim. Biophys. Acta, 882, 452-463.
Organisms: Pisum sativum
Protein: var. kleine Rheinländerin
Substrates and products: (maltodextrin)n-1 + glucose 1-phosphate <=> (maltodextrin)n + phosphate (maltodextrin with up to 11 glucose units); maltoheptaose + glucose 1-phosphate <=> maltooctaose + phosphate (poor substrate); starch + glucose 1-phosphate -> starch + phosphate (best substrate); starch + glucose 1-phosphate -> starch + phosphate (soluble starch); [(1->4)-alpha-D-glucosyl]n + phosphate <=> [(1->4)-alpha-D-glucosyl]n-1 + alpha-D-glucose 1-phosphate
KM: kinetic data
Specific activity: 11.7 µmol/min/mg
Localisation: chloroplast; cytoplasm (predominant form, mesophyll and guard cells)
Source tissue: leaf
Subunits: dimer (2 * 88700, cytoplasmic isozyme, SDS-PAGE)
Molecular weight: 88700 Da (2 * 88700, cytoplasmic isozyme, SDS-PAGE); 160000 Da (cytoplasmic isozyme, PAGE)
pH optimum: 7-7.4 (phosphorolysis)
Storage: -20°C, cytoplasmic isozyme, 12 months, approx. 30% loss of activity
Purification: 2 of 3 isozymes: cytoplasmic I and major chloroplastic III form

Myers, D.; Matheson, N.K. Affinity purification and kinetics of pea cotyledon starch phosphorylases (1991), Phytochemistry, 30, 1079-1087.
Organisms: Pisum sativum
Protein: Victory Freezer
Substrates and products: amylopectin + glucose 1-phosphate -> amylopectin + phosphate (waxy rice or pea cotyledon); amylose + phosphate -> amylose + glucose 1-phosphate (pea cotyledon amylose); glycogen + glucose 1-phosphate -> glycogen + phosphate (rabbit liver glycogen); glycogen + glucose 1-phosphate -> glycogen + phosphate (phytoglycogen); [(1->4)-alpha-D-glucosyl]n + phosphate <=> [(1->4)-alpha-D-glucosyl]n-1 + alpha-D-glucose 1-phosphate
Inhibitors (-): glucose 1-phosphate (not inhibited)
KM: kinetic data; 0.72 mM for glucose 1-phosphate (chloroplast phosphorylase); 0.92 mM for glucose 1-phosphate (cytoplasmic phosphorylase); 4.1 mM for phosphate (chloroplast phosphorylase); 5.3 mM for phosphate (cytoplasmic phosphorylase)
Localisation: cytoplasm
Purification: 2 isozymes, anion exchange, gel filtration, amylopectin-Sepharose affinity column

Matheson, N.K.; Richardson, R.H. Kinetic properties of two starch phosphorylases from pea seeds (1973), Phytochemistry, 17, 195-200.
Organisms: Pisum sativum
Protein: Victory Freezer
Substrates and products: amylopectin + glucose 1-phosphate <=> amylopectin + phosphate (potato amylopectin); [(1->4)-alpha-D-glucosyl]n + phosphate <=> [(1->4)-alpha-D-glucosyl]n-1 + alpha-D-glucose 1-phosphate
Cofactors: pyridoxal 5'-phosphate (requirement); pyridoxal 5'-phosphate (additional pyridoxalphosphate inhibits)
Inhibitors (-): ADPglucose (1.3 mM, 50% inhibition of phosphorylase II, glucan phosphorolysis; strong inhibition of phosphorolysis, isozyme I); deoxypyridoxine (weak inhibition of phosphorylase I, not II); not inhibited by fructose 6-phosphate; pyridine 3-aldehyde (weak inhibition of phosphorylase I, not II); pyridine 4-aldehyde (inhibition of phosphorylase I, not II); pyridoxal (phosphorylase I, not II); pyridoxal 5'-phosphate (74 and 76% inhibition of phosphorylase II and I respectively); pyridoxamine (weak inhibition of phosphorylase I, not II); pyridoxamine 5'-phosphate (weak inhibition of phosphorylase I, not II); UDPglucose (2-3 mM, 50% inhibition of phosphorylase II, glucan phosphorolysis)
KM: kinetic data; 4 mM for glucose 1-phosphate (phosphorylase I); 5.5 mM for glucose 1-phosphate (phosphorylase II)
Source tissue: seed
Purification: phosphorylase I, starch-Sepharose column, DEAE-cellulose, phosphorylase II, DEAE-cellulose, starch-Sepharose

Hamdan, I.; Diopoh, J. Purification and physicochemical properties of starch phosphorylase from yam (Dioscorea cayenensis) (1991), Plant Sci., 76, 1-7.
Organisms: Dioscorea cayenensis
Substrates and products: starch + glucose 1-phosphate <=> starch + phosphate (soluble starch); [(1->4)-alpha-D-glucosyl]n + phosphate <=> [(1->4)-alpha-D-glucosyl]n-1 + alpha-D-glucose 1-phosphate (no activity with glucose 6-phosphate, fructose 6-phosphate, and fructose 1,6-diphosphate); [(1->4)-alpha-D-glucosyl]n + phosphate <=> [(1->4)-alpha-D-glucosyl]n-1 + alpha-D-glucose 1-phosphate (strict specificity for glucose 1-phosphate)
Inhibitors (-): Ca2+ (weak); EDTA (10 mM, 88% inhibition); Hg2+ (0.1 mM, complete inhibition); not inhibited by K+, Na+; N-Acetylimidazole (glucose 1-phosphate prevents); p-hydroxymercuribenzoate (glucose 1-phosphate prevents); Zn2+ (0.1 mM, complete inhibition; strong inhibition)
Specific activity: 20.75 µmol/min/mg
Source tissue: tuber
pH optimum: 5.9-6.3
pH range: 5.2-7.2 (approx. half-maximal activity at pH 5.2 and 7.2)
Temperature optimum: 45 °C
pH stability: 5.5-7.5 (stable)
Thermal stability: 40 °C (stable below)
Purification: ammonium sulfate, DEAE-Sephadex, Sephadex G-100, Sepharose 6B

Chang, T.C.; Su, J.C. Starch phosphorylase inhibitor from sweet potato (1986), Plant Physiol., 80, 534-538.
Organisms: Ipomoea batatas
Protein: sweet potato, Lam. cv. Tainon 65
Substrates and products: starch + glucose 1-phosphate <=> starch + phosphate (soluble starch); [(1->4)-alpha-D-glucosyl]n + phosphate <=> [(1->4)-alpha-D-glucosyl]n-1 + alpha-D-glucose 1-phosphate
Inhibitors (-): ADPglucose; ATP; beta-amylase (noncompetitive vs. glucose 1-phosphate); muscle enzyme is not inhibited by beta-amylose; UDPglucose
Ki: 0.0013 mM for beta-amylase
Source tissue: root (parenchymal cells)

Pan, S.M.; Chang, T.C.; Juang, R.H.; Su, J.C. Starch phosphorylase inhibitor is beta-amylase (1988), Plant Physiol., 88, 1154-1156.
Organisms: Ipomoea batatas
Substrates and products: [(1->4)-alpha-D-glucosyl]n + phosphate <=> [(1->4)-alpha-D-glucosyl]n-1 + alpha-D-glucose 1-phosphate
Inhibitors (-): beta-amylase; muscle enzyme is not inhibited by beta-amylose
Ki: 0.0013 mM for beta-amylase
Source tissue: root (parenchymal cells)

Chang, T.C.; Lee, S.C.; Su, J.C. Sweet potato starch phosphorylase-purification and characterization (1987), Agric. Biol. Chem., 51, 187-195.
Organisms: Ipomoea batatas
Substrates and products: starch + glucose 1-phosphate <=> starch + phosphate (soluble starch); [(1->4)-alpha-D-glucosyl]n + phosphate <=> [(1->4)-alpha-D-glucosyl]n-1 + alpha-D-glucose 1-phosphate
Localisation: amyloplast
Source tissue: root (parenchymal cells)
Subunits: dimer (2 * 98000, SDS-PAGE)
Molecular weight: 98000 Da (2 * 98000, SDS-PAGE)
Purification: ammonium sulfate, DEAE-Sephacel, Sepharose CL-6B

Shivaram, K.N. Purification and properties of potato phosphorylase isozymes (1976), Z. Naturforsch. C, 31, 424-432.
Organisms: Solanum tuberosum
Protein: cv. Adelheid or Rosa
Substrates and products: amylose + glucose 1-phosphate -> amylose + phosphate; glycogen + glucose 1-phosphate -> glycogen + phosphate; starch + glucose 1-phosphate <=> starch + phosphate (best substrate); starch + glucose 1-phosphate <=> starch + phosphate (soluble starch); [(1->4)-alpha-D-glucosyl]n + phosphate <=> [(1->4)-alpha-D-glucosyl]n-1 + alpha-D-glucose 1-phosphate
Metals and ions: Mg2+ (slight activation); Mg2+ (activation); Mn2+ (activation); Mn2+ (slight); not activated by Cu2+; not activated by Zn2+
Activators (+): 2-mercaptoethanol (slight activation); cysteine (activation); cysteine (slight); glutathione (slight stimulation); not activated by indoleacetic acid and gibberellic acid
Inhibitors (-): Ag+ (1 mM, complete inhibition); Fe2+ (1 mM, approx. 40% inhibition of synthesis); Hg2+ (1 mM, complete inhibition); not inhibited by 2-mercaptoethanol; not inhibited by agarose; not inhibited by gibberellic acid, indolyl-3-acetic acid; not inhibited by Ni2+; p-chloromercuribenzoate
KM: kinetic data; 0.5 mM for starch (fast isoenzyme, starch phosphorolysis); 0.8 mM for starch (slow isoenzyme, starch phosphorolysis); 1.1 mM for amylose (fast isoenzyme, amylose phosphorolysis); 1.3 mM for glycogen (fast isoenzyme, glycogen phosphorolysis); 3.1 mM for amylose (slow isoenzyme, amylose phosphorolysis); 6.5 mM for glycogen (slow isoenzyme, glycogen phosphorolysis); 6.7 mM for starch (slow isoenzyme, starch synthesis); 8 mM for starch (fast isoenzyme, starch synthesis); 14.3 mM for amylose (slow isoenzyme, amylose synthesis); 20 mM for amylose (fast isoenzyme, amylose synthesis); 22.2 mM for glycogen (slow isoenzyme, glycogen synthesis); 40 mM for glycogen (fast isoenzyme, glycogen synthesis)
Specific activity: 1.61 µmol/min/mg (fast isozyme); 2.67 µmol/min/mg (slow isozyme)
Source tissue: tuber
Subunits: x * 40000, fast isozyme, SDS-PAGE; x * 104000, slow isozyme, SDS-PAGE
Molecular weight: 40000 Da (x * 40000, fast isozyme, SDS-PAGE); 104000 Da (x * 104000, slow isozyme, SDS-PAGE); 165000 Da (fast isozyme, gel filtration)
pH optimum: pI: 5.0, slow isozyme; pI: 5.5, fast isozyme; 5.2-5.6
pH range: 4-8 (approx. half-maximal activity at pH 4 and pH 8, slow isozyme); 4.2-7.6 (approx. half-maximal activity at pH 4.2 and 7.6, fast isozyme)
Temperature optimum: 30-35 °C (slow isozyme); 35 °C (fast isozyme)
Thermal stability: 55 °C (unprimed phosphorylase II, 80% loss of activity after 10 min, albumin protects)
Purification: 2 isozymes: termed slow and fast, heat treatment, ammonium sulfate, DEAE-cellulose, preparative gel electrophoresis

Sivak, M.N.; Tandecarz, J.S.; Cardini, C.E. Studies on potato tuber phosphorylase-catalyzed reaction in the absence of an exogenous acceptor. I. Characterization and properties of the enzyme (1981), Arch. Biochem. Biophys., 212, 525-536.
Organisms: Solanum tuberosum
Substrates and products: glycogen + glucose 1-phosphate <=> glycogen + phosphate; [(1->4)-alpha-D-glucosyl]n + phosphate <=> [(1->4)-alpha-D-glucosyl]n-1 + alpha-D-glucose 1-phosphate
Activators (+): albumin (activation, reaction without primer glucan)
Inhibitors (-): Mn2+ (reaction without glucan primer)
Source tissue: tuber
Subunits: dimer (2 * 96000, phosphorylase II, SDS-urea-PAGE)
Molecular weight: 96000 Da (2 * 96000, phosphorylase II, SDS-urea-PAGE); 135000 Da (phosphorylase I, native PAGE)
Thermal stability: 55 °C (10 min, 80% loss of activity)
Purification: phosphorylase II

Sivak, M.N.; Tandecarz, J.S.; Cardini, C.E. Studies on potato tuber phosphorylase catalyzed reaction in the absence of an exogenous acceptor. II. Characterization of the reaction product (1981), Arch. Biochem. Biophys., 212, 537-545.
Organisms: Solanum tuberosum
Substrates and products: [(1->4)-alpha-D-glucosyl]n + phosphate <=> [(1->4)-alpha-D-glucosyl]n-1 + alpha-D-glucose 1-phosphate (unprimed reaction: lag-phase, product presumably protein-bound glucan)
Source tissue: tuber

Kokesh, F.; Stephenson, R.K.; Kakuda, Y. Inhibition of potato starch phosphorylase by alpha-D-glucopyranose-1,2-cyclic phosphate (1977), Biochim. Biophys. Acta, 483, 258-262.
Organisms: Solanum tuberosum
Substrates and products: starch + glucose 1-phosphate -> starch + phosphate; [(1->4)-alpha-D-glucosyl]n + phosphate <=> [(1->4)-alpha-D-glucosyl]n-1 + alpha-D-glucose 1-phosphate
Inhibitors (-): ADPglucose (weak inhibition); alpha-D-Glucopyranose-1,2-cyclic phosphate (competitive vs. glucose 1-phosphate); glucose 2-phosphate (weak); glucose 6-phosphate (weak inhibition); UDPglucose (weak inhibition)
Ki: 0.07 mM for alpha-D-Glucopyranose-1,2-cyclic phosphate
KM: 1.8 mM for glucose 1-phosphate

Kamogawa, A.; Fukui, T. Inhibition of -glucan phosphorylase by bisulfite competition at the phosphate binding site (1973), Biochim. Biophys. Acta, 302, 158-166.
Organisms: Oryctolagus cuniculus, Solanum tuberosum
Substrates and products: amylose + phosphate -> amylose + glucose 1-phosphate (arsenate can replace phosphate) [Solanum tuberosum]; glycogen + glucose 1-phosphate <=> glycogen + phosphate [Oryctolagus cuniculus, Solanum tuberosum]; starch + glucose 1-phosphate -> starch + phosphate [Oryctolagus cuniculus, Solanum tuberosum]; [(1->4)-alpha-D-glucosyl]n + phosphate <=> [(1->4)-alpha-D-glucosyl]n-1 + alpha-D-glucose 1-phosphate [Oryctolagus cuniculus, Solanum tuberosum]
Cofactors: pyridoxal 5'-phosphate (requirement) [Oryctolagus cuniculus, Solanum tuberosum]
Inhibitors (-): hydrogencarbonate (weak inhibition) [Solanum tuberosum]; not inhibited by azide [Solanum tuberosum]; NaHSO3 (kinetics, completely reversible by dilution or dialysis) [Oryctolagus cuniculus, Solanum tuberosum]
Ki: 0.02 mM for NaHSO3 (competitive. vs. arsenate in arsenolysis of starch) [Solanum tuberosum]; 1.7 mM for NaHSO3 [Solanum tuberosum]; 7 mM for NaHSO3 [Oryctolagus cuniculus]
Source tissue: muscle [Oryctolagus cuniculus]

Soman, G.; Philip, G. Kinetic properties of alpha-glucan phosphorylase from Indocibium guttattam (1977), Biochim. Biophys. Acta, 482, 35-40.
Organisms: Indocibium guttattam
Protein: deap-sea fish
Substrates and products: glycogen + glucose 1-phosphate <=> glycogen + phosphate; [(1->4)-alpha-D-glucosyl]n + phosphate <=> [(1->4)-alpha-D-glucosyl]n-1 + alpha-D-glucose 1-phosphate
Activators (+): 5'-AMP (activation)
KM: kinetic data

Yonezawa, S.; Hori, S.H. Studies on phosphorylase isozymes in lower vertebrates. Purification and properties of lamprey phosphorylase (1977), Arch. Biochem. Biophys., 181, 447-453.
Organisms: Lethenteron camtschaticum
Protein: lamprey
Substrates and products: [(1->4)-alpha-D-glucosyl]n + phosphate <=> [(1->4)-alpha-D-glucosyl]n-1 + alpha-D-glucose 1-phosphate
Activators (+): 5'-AMP (activation); Na2SO4 (500 mM, 40% activation of phosphorylase b in the presence of AMP); phosphate (activation); phosphate (in the presence of ATP-Mg); phosphate (converts phosphorylase b into phosphorylase a); Phosphorylase kinase (activation)
KM: kinetic data; comparison of muscle phosphorylases of various animals; 0.1 mM for AMP (phosphorylase b); 3.5 mM for alpha-D-glucose 1-phosphate (phosphorylase a); 15 mM for alpha-D-glucose 1-phosphate (phosphorylase b, pH 6.3); 22 mM for alpha-D-glucose 1-phosphate (phosphorylase b, pH 6.8)
Specific activity: 60 µmol/min/mg (phosphorylase a, in the absence of AMP); 75 µmol/min/mg (phosphorylase a, in the presence of 1 mM AMP)
Source tissue: tissue distribution; muscle (skeletal muscle)
Post-translational modification: side-chain modification (activation by rabbit muscle calcium-activated phosphorylase kinase in the presence of ATP and Mg2+); side-chain modification (phosphorylation converts inactive phosphorylase b into active phosphorylase a)
Subunits: dimer (2 * 94000, SDS-PAGE)
Molecular weight: 94000 Da (2 * 94000, SDS-PAGE); 170000 Da (native PAGE)
pH optimum: 6.3
Purification: pH 5.4, ammonium sulfate, DEAE-cellulose, 5'-AMP-Sepharose

Berndt, N.; Rosen, P. Isolation and partial characterization of two forms of rat heart glycogen phosphorylase (1984), Arch. Biochem. Biophys., 228, 143-154.
Organisms: Rattus norvegicus
Protein: male Wistar
Natural substrates and products: [(1->4)-alpha-D-glucosyl]n + phosphate -> [(1->4)-alpha-D-glucosyl]n-1 + alpha-D-glucose 1-phosphate (glycogen metabolism)
Substrates and products: glycogen + glucose 1-phosphate <=> glycogen + phosphate; [(1->4)-alpha-D-glucosyl]n + phosphate <=> [(1->4)-alpha-D-glucosyl]n-1 + alpha-D-glucose 1-phosphate
Activators (+): 5'-AMP (activation); 5'-AMP (half-maximal activation of phosphorylase Ib at 0.022 mM, 0.007 mM for phosphorylase IIb); phosphate (activation); phosphate (converts phosphorylase b into phosphorylase a); Phosphorylase kinase (activation)
Inhibitors (-): Caffeine (5 mM, 95% inhibition of heart phosphorylase Ib in the presence of 1 mM AMP, 30% inhibition of heart phosphorylase IIb)
Specific activity: 46 µmol/min/mg (heart isoenzymes I and II); 51.6 µmol/min/mg (skeletal muscle)
Source tissue: heart; muscle (skeletal muscle)
Post-translational modification: side-chain modification (incorporation of approx. 1 mol phosphate/mol of subunit); side-chain modification (activation by phosphorylation); side-chain modification (phosphorylation converts inactive phosphorylase b into active phosphorylase a)
Subunits: dimer (SDS-PAGE)
pH optimum: pI: 6.2, skeletal muscle, heart isozyme Ib; pI: 5.2, heart isozyme IIb
Storage: -20°C, 50% glycerol, at least 4 months; glycerol stabilizes purified enzyme during storage
Purification: heart isozymes I and II, ammonium sulfate, DEAE-Sephacel, AMP-Sepharose, muscle enzyme, ammonium sulfate, DEAE-Sephacel

Assaf, S.A.; Yunis, A.A. Physicochemical and catalytic properties of crystallized human muscle glycogen phosphorylase (1973), Ann. N. Y. Acad. Sci., 210, 139-152.
Organisms: Carcharhinus falciformis, Homarus americanus, Homo sapiens, Oryctolagus cuniculus
Protein: silky shark [Carcharhinus falciformis]; American lobster [Homarus americanus]
Substrates and products: [(1->4)-alpha-D-glucosyl]n + phosphate <=> [(1->4)-alpha-D-glucosyl]n-1 + alpha-D-glucose 1-phosphate [Homo sapiens, Oryctolagus cuniculus, Homarus americanus, Carcharhinus falciformis]
Activators (+): dithiothreitol (required to maintain activity) [Homo sapiens]
Inhibitors (-): DTNB [Homo sapiens, Oryctolagus cuniculus]
KM: kinetic data [Homo sapiens, Oryctolagus cuniculus, Homarus americanus, Carcharhinus falciformis]; comparison of muscle phosphorylases of various animals [Homo sapiens, Oryctolagus cuniculus, Homarus americanus, Carcharhinus falciformis]
Source tissue: muscle [Homo sapiens, Oryctolagus cuniculus, Homarus americanus, Carcharhinus falciformis]
Subunits: phosphorylase a dissociates into active dimers in the presence of high salt concentration, glucose or glycogen, human enzyme at 5 mg/ml protein concentration, the rabbit enzyme remains a tetramer even at 1 mg/ml [Homo sapiens, Oryctolagus cuniculus]
Molecular weight: 175000 Da (phosphorylase b, sucrose density gradient centrifugation) [Homo sapiens]
Thermal stability: 45 °C (crystalline, several h stable) [Homo sapiens]
Stability: dithiothreitol stabilizes [Homo sapiens]
Storage: storage in frozen or lyophilized state, crystalline human, not rabbit, phosphorylase a or b, stable to [Homo sapiens]
Crystal structure: dialysis against 50 mM Tris and 40 mM 2-mercaptoethanol, pH 6.8 at 0°C [Homo sapiens]

Schliselfeld, L.H. Comparative studies of phosphorylase isozymes from the rabbit (1973), Ann. N. Y. Acad. Sci., 210, 181-191.
Organisms: Oryctolagus cuniculus, Sus scrofa
Substrates and products: glycogen + glucose 1-phosphate <=> glycogen + phosphate [Sus scrofa, Oryctolagus cuniculus]; [(1->4)-alpha-D-glucosyl]n + phosphate <=> [(1->4)-alpha-D-glucosyl]n-1 + alpha-D-glucose 1-phosphate [Sus scrofa, Oryctolagus cuniculus]
Cofactors: pyridoxal 5'-phosphate (requirement) [Sus scrofa, Oryctolagus cuniculus]; pyridoxal 5'-phosphate (2 mol per mol enzyme) [Oryctolagus cuniculus]
Activators (+): 5'-AMP (activation) [Sus scrofa, Oryctolagus cuniculus]; 5'-AMP (phosphorylase Ia, half-maximal activity at 0.25 mM, phosphorylase IIIa, half-maximal activity at 6 mM) [Oryctolagus cuniculus]
Inhibitors (-): Antibodies to skeletal muscle phosphorylase (heart enzyme) [Oryctolagus cuniculus]; ATP (complete inhibition of heart phosphorylase IIIb) [Oryctolagus cuniculus]; ATP [Sus scrofa]; glucose 6-phosphate (complete inhibition of heart phosphorylase IIIb) [Oryctolagus cuniculus]; glucose 6-phosphate [Sus scrofa]
KM: 6 mM for glucose 1-phosphate (heart phosphorylase I and III) [Oryctolagus cuniculus]
Specific activity: 2 µmol/min/mg (liver phosophorylase b, in the presence of 1 mM AMP) [Oryctolagus cuniculus]; 13 µmol/min/mg (liver phosphorylase b, in the presence of 700 mM Na2SO4) [Oryctolagus cuniculus]; 50 µmol/min/mg (liver phosphorylase a) [Oryctolagus cuniculus]; 54 µmol/min/mg (heart phosphorylase IIIa) [Oryctolagus cuniculus]; 64 µmol/min/mg (heart phosphorylase Ia) [Oryctolagus cuniculus]; 70 µmol/min/mg (heart phosphorylase Ib, in the presence of 1 mM AMP) [Oryctolagus cuniculus]; 70 µmol/min/mg (liver phosophorylase a, in the presence of 1 mM AMP) [Oryctolagus cuniculus]; 80 µmol/min/mg (heart phosphorylase IIIa, in the presence of 1 mM AMP) [Oryctolagus cuniculus]; 82 µmol/min/mg (heart phosphorylase Ia, in the presence of 1 mM AMP) [Oryctolagus cuniculus]; 88 µmol/min/mg (heart phosphorylase IIIb, in the presence of 1 mM AMP) [Oryctolagus cuniculus]
Source tissue: heart [Oryctolagus cuniculus]; liver [Sus scrofa, Oryctolagus cuniculus]
pH optimum: 6.4-6.7 (heart isozyme IIIb) [Oryctolagus cuniculus]; 6.5-6.9 (heart isozyme Ib) [Oryctolagus cuniculus]
Thermal stability: heart isozyme Ib or IIIb: t1/2: 2.4-2.9 min, heart isozyme Ia: stable in the presence of 2-mercaptoethanol [Oryctolagus cuniculus]
Storage: 0°C, heart isozyme Ia, stable in the presence of 2-mercaptoethanol [Oryctolagus cuniculus]

Soman, G.; Philip, G. Aromatic compounds as allosteric inhibitors of glycogen phosphorylase b (1974), Biochim. Biophys. Acta, 358, 359-362.
Organisms: Oryctolagus cuniculus
Substrates and products: glycogen + glucose 1-phosphate <=> glycogen + phosphate; [(1->4)-alpha-D-glucosyl]n + phosphate <=> [(1->4)-alpha-D-glucosyl]n-1 + alpha-D-glucose 1-phosphate
Inhibitors (-): 2,4-dinitrophenol (5 mM, 67% inhibition); 2-Cresol (5 mM, 67% inhibition); 3,5-dinitrobenzoic acid (5 mM, 47% inhibition); 3-Aminophenol (5 mM, 20% inhibition); 3-Nitrophenol (5 mM, 83% inhibition); 4-Cresol (5 mM, 67% inhibition); 4-nitrophenol (5 mM, 56% inhibition, enhances inhibition by glucose, glucose-6-phosphate and ATP); aniline (5 mM, 50% inhibition); phenol (5 mM, 45% inhibition)
KM: kinetic data
Source tissue: muscle

Ariki, M.; Fukui, T. Inhibition of alpha-glucan phosphorylase by alpha-D-glucopyranosyl fluoride (1975), J. Biochem., 78, 1191-1199.
Organisms: Oryctolagus cuniculus, Solanum tuberosum
Substrates and products: glycogen + glucose 1-phosphate <=> glycogen + phosphate [Oryctolagus cuniculus, Solanum tuberosum]; [(1->4)-alpha-D-glucosyl]n + phosphate <=> [(1->4)-alpha-D-glucosyl]n-1 + alpha-D-glucose 1-phosphate [Oryctolagus cuniculus, Solanum tuberosum]
Inhibitors (-): 1,5-gluconolactone (strong inhibition of muscle isozyme a and b) [Oryctolagus cuniculus]; alpha-D-glucopyranosyl fluoride (strong inhibition of phosphorylase b, kinetics; weak inhibition) [Oryctolagus cuniculus]; alpha-D-glucopyranosyl fluoride (weak inhibition) [Solanum tuberosum]; UDPglucose [Oryctolagus cuniculus, Solanum tuberosum]
Ki: 0.44 mM for alpha-D-glucopyranosyl fluoride (phosphorylase b, at 1 mM vs. glucose 1-phosphate) [Oryctolagus cuniculus]; 0.71 mM for alpha-D-glucopyranosyl fluoride (phosphorylase b, at 1 mM vs. phosphate) [Oryctolagus cuniculus]; 14 mM for alpha-D-glucopyranosyl fluoride (at 10 mM vs. glucose 1-phosphate) [Solanum tuberosum]; 18 mM for alpha-D-glucopyranosyl fluoride (at 10 mM vs. phosphate) [Solanum tuberosum]
KM: kinetic data [Oryctolagus cuniculus, Solanum tuberosum]; 0.074 mM for AMP (phosphorylase b) [Oryctolagus cuniculus]; 1.2 mM for glucose 1-phosphate [Solanum tuberosum]; 3.2 mM for phosphate [Solanum tuberosum]; 5.5 mM for glucose 1-phosphate (phosphorylase b) [Oryctolagus cuniculus]; 11 mM for phosphate (phosphorylase b) [Oryctolagus cuniculus]
Source tissue: muscle [Oryctolagus cuniculus]; tuber [Solanum tuberosum]

Khandelwal, R.L. Some properties of purified phosphoprotein phosphatases from rabbit liver (1977), Biochim. Biophys. Acta, 485, 379-390.
Organisms: Oryctolagus cuniculus
Inhibitors (-): Phosphorylase phosphatase (characterization)
Source tissue: muscle

Vereb, G.; Fodor, A.; Bot, G. Kinetic characterization of rabbit skeletal muscle phosphorylase ab hybrid (1987), Biochim. Biophys. Acta, 915, 19-27.
Organisms: Oryctolagus cuniculus
Substrates and products: glycogen + glucose 1-phosphate <=> glycogen + phosphate; [(1->4)-alpha-D-glucosyl]n + phosphate <=> [(1->4)-alpha-D-glucosyl]n-1 + alpha-D-glucose 1-phosphate
Activators (+): 5'-AMP (activation); IMP (0.1 mM, half-maximal activation of phosphorylase ab); phosphate (activation); Phosphorylase kinase (activation)
Inhibitors (-): D-glucose (5 mM and 8.5 mM, 50% inhibition of phosphorylase ab at 8 mM and 16 mM glucose 1-phosphate, 23 mM and 40 mM, 50% inhibition of phosphorylase a); glucose 6-phosphate
Ki: 1.5 mM for glucose 6-phosphate (phosphorylase ab); 4.5 mM for glucose (phosphorylase ab and a)
KM: kinetic data; 3.56 mM for glucose 1-phosphate (phosphorylase a); 18 mM for glucose 1-phosphate (phosphorylase ab); 20 mM for glucose 1-phosphate (phosphorylase ab); 28 mM for phosphate (phosphorylase ab)
Source tissue: muscle (skeletal muscle)
Post-translational modification: side-chain modification (activation by phosphorylation)
Purification: phosphorylase ab hybrid

Medicus, R.; Mendicino, J. Role of enzyme interactions in the regulation of glycolysis and gluconeogenesis. Purification and properties of the phospho- and dephospho-forms of glycogen phosphorylase from swine kidney (1973), Eur. J. Biochem., 40, 63-75.
Organisms: Sus scrofa
Natural substrates and products: [(1->4)-alpha-D-glucosyl]n + phosphate -> [(1->4)-alpha-D-glucosyl]n-1 + alpha-D-glucose 1-phosphate (glycogen metabolism)
Substrates and products: glycogen + glucose 1-phosphate <=> glycogen + phosphate; [(1->4)-alpha-D-glucosyl]n + phosphate <=> [(1->4)-alpha-D-glucosyl]n-1 + alpha-D-glucose 1-phosphate
Activators (+): 5'-AMP (activation); 5'-AMP (kidney dephosphorylase is not activated by AMP); 5'-AMP (required for dephospho-phosphorylase, kinetics); phosphate (activation); Phosphorylase kinase (activation); protamine (stimulation, dephospho-phosphorylase, kinetics)
Inhibitors (-): D-glucose (1 mM, significant inhibition of kidney dephosphophosphorylase)
KM: 1.4 mM for glycogen (kidney phosphophosphorylase); 2.3 mM for phosphate (kidney phosphophosphorylase, in the presence of 0.8 mg glycogen); 2.6 mM for phosphate (kidney phosphophosphorylase, in the presence of 0.4 mg glycogen); 2.8 mM for phosphate (kidney phosphophosphorylase, in the presence of 0.2 mg glycogen); 2.9 mM for phosphate (kidney phosphophosphorylase, in the presence of 0.1 mg glycogen); 20 mM for phosphate (glycogen, dephospho-phosphorylase); 30 mM for phosphate (kidney dephosphophosphorylase, in the presence of 1.6 mg glycogen); 70 mM for phosphate (kidney dephosphophosphorylase, in the presence of 0.8 mg glycogen); 100 mM for phosphate (dephospho-phosphorylase); 100 mM for phosphate (kidney dephosphophosphorylase, in the presence of 0.2 mg glycogen)
Specific activity: 30 µmol/min/mg (kidney dephospho-phosphorylase); 70 µmol/min/mg (kidney phospho-phosphorylase)
Source tissue: kidney
Post-translational modification: side-chain modification (activation by phosphorylation)
Subunits: dimer (SDS-PAGE)
Storage: -20°C, partially purified, lyophilized, at least 2 months; -20°C, purified, lyophilized, 30% loss of activity within 3 months; 3°C, 2 weeks, no loss of activity
Purification: alumina C-gamma gel, calcium phosphate gel, protamine sulfate, acetone, ethanol, ammonium sulfate, DEAE-cellulose, hydroxyapatite

Burkhardt, G.; Wegener, G. Glycogen phosphorylase from flight muscle of the hawk moth, Manduca sexta: purification and properties of three interconvertible forms and the effect of flight on their interconversion (1994), J. Comp. Physiol. B, 164, 261-271.
Organisms: Manduca sexta
Protein: hawk moth
Substrates and products: glycogen + glucose 1-phosphate <=> glycogen + phosphate
Activators (+): 5'-AMP (1 mM, 200fold activation of phosphorylase b, completely abolished by caffeine, half-maximal activation of phosphorylases b, ab and a at 0.466, 0.0154 and 0.001 mM AMP respectively)
Inhibitors (-): ATP; Caffeine (5 mM, complete inhibition of phosphorylase b, strong inhibition of phosphorylases ab and a)
KM: 0.43 mM for glycogen (phosphorylase a); 0.55 mM for glycogen (phosphorylase ab); 2.01 mM for phosphate (phosphorylase a); 3.03 mM for phosphate (phosphorylase ab); 6.04 mM for glycogen (phosphorylase b); 17.89 mM for phosphate (phosphorylase b)
Specific activity: 6.11 µmol/min/mg (phosphorylase b); 10.08 µmol/min/mg (phosphorylase ab); 12.12 µmol/min/mg (phosphorylase a)
Source tissue: muscle (flight muscle)
Post-translational modification: side-chain modification (in vitro phosphorylation of phosphorylase b with phosphorylase kinase from rabbit muscle)
Subunits: dimer (2 * 92000, phosphorylase a, ab and b, SDS-PAGE)
Molecular weight: 92000 Da (2 * 92000, phosphorylase a, ab and b, SDS-PAGE); 178000 Da (phosphorylases a, ab and b, native PAGE)
Purification: phosphorylases b, ab and a, DEAE-Sephacel, AMP-Sepharose

Klinov, S.V.; Kurganov, B.I. Kinetic mechanism of activation of muscle glycogen phosphorylase b by adenosine 5'-monophosphate (1994), Arch. Biochem. Biophys., 312, 14-21.
Organisms: Oryctolagus cuniculus
Activators (+): 5'-AMP kinetic mechanism of activation

Lin, K.; Hwang, P.K.; Fletterick, R.J. Mechanism of regulation in yeast glycogen phosphorylase (1995), J. Biol. Chem., 270, 26833-26839.
Organisms: Saccharomyces cerevisiae
Cofactors: pyridoxal 5'-phosphate (1 pyridoxal 5'-phosphate/subunit)
Activators (+): Phosphorylase kinase (1000fold increase in activity after phosphorylation)
Inhibitors (-): glucose 6-phosphate
Ki: 0.29 mM for glucose 6-phosphate (unphosphorylated glycogen phosphorylase); 4.8 mM for glucose 6-phosphate (phosphorylated glycogen phosphorylase)
KM: 0.86 mM for glucose 1-phosphate
Post-translational modification: side-chain modification
Cloning: expression of wild-type and N-terminal deletion mutant glycogen phosphorylase in Escherichia coli

Srivastava, S.; Nighojkar, A.; Kumar, A. Purification and characterization of starch phosphorylase from Cuscuta reflexa filaments (1995), Phytochemistry, 39, 1001-1005.
Organisms: Cuscuta reflexa
Substrates and products: starch + glucose 1-phosphate <=> starch + phosphate
Inhibitors (-): not inhibited by aromatic compounds
KM: 1.19 mM for glucose 1-phosphate (at 3.1 mM starch); 1.25 mM for glucose 1-phosphate (at 6.2 mM starch); 1.38 mM for glucose 1-phosphate (at 18.6 mM starch); 4.4 mM for starch (at 0.5 mM glucose 1-phosphate); 5.6 mM for starch (at 1.0 mM glucose 1-phosphate); 15.5 mM for starch (at 5 mM glucose 1-phosphate)
Specific activity: 6.96 µmol/min/mg
Source tissue: filament
Subunits: tetramer (4 * 100000, SDS-PAGE)
Molecular weight: 100000 Da (4 * 100000, SDS-PAGE)
pH optimum: 5.7 (starch synthesis, half-maximal activity at pH 5.2 and pH 7.8)
Temperature optimum: 45 °C (starch synthesis)
Purification: ammonium sulfate, DEAE-cellulose, Sephadex G-200

Buchbinder, J.L.; Fletterick, R.J. Role of the active site gate of glycogen phosphorylase in allosteric inhibition and substrate binding (1996), J. Biol. Chem., 271, 22305-22309.
Organisms: Oryctolagus cuniculus
Source tissue: muscle
Variants: D238A (15fold decrease in Vmax, 10fold decrease in Km for glucose 1-phosphate, 10fold increase in Ka for AMP, 10-20fold increase in Ki for glucose); D238N (15fold decrease in Vmax, 10fold decrease in Km for glucose 1-phosphate, 10fold increase in Ka for AMP, 10-20fold increase in Ki for glucose); F285L (2fold decrease in Vmax, 10fold decrease in affinity for caffeine, 3fold increase in Ka for AMP); N284A (3fold decrease in Vmax, 2fold increase in Ki for glucose); N284D (10fold reduction of Vmax, 10fold increase in Ki for glucose)